Target: THUMPD1
Organism: Homo sapiens
Identifier: Q9NXG2
Protein name: THUMP domain-containing protein 1

Regulation collected from pathway and interaction resources:
- Binding partners, no direction known: NAT10 [BioGRID, HINT, IntAct; PMID 25653167, 33961781]

Intercellular roles and location: intracellular